Relations of Homo sapiens LNX1-AS1 in Comparative Toxicogenomics Database, through Pathway Commons

LNX1-AS1 is affected by Lactic Acid [PMID 30851411].